Pathway figure: Friendly, and not so friendly, roles of Rac1 in islet Beta-cell function: Lessons learnt from pharmacological and molecular biological approaches
Paper: Friendly, and not so friendly, roles of Rac1 in islet β-cell function: Lessons learnt from pharmacological and molecular biological approaches. Anjaneyulu Kowluru. Biochem Pharmacol. ;81(8):965-975. PMC3073707, Figure 4
Automatic matches of the figure's words to Homo sapiens gene names (unchecked): NOX3, RAC1, NOX4, NCF4, DUOX1, DUOX2, NOX1, CYBA, NCF1, NOX5, TIAM1, CYBB, NCF2, DSP

Caption: We propose that exposure of pancreatic β-cells to high glucose, palmitate or cytokines leads to activation of Tiam1/Rac1 signaling axis culminating in the activation of Nox. This, in turn, results in generation of ROS, which adversely affect mitochondrial functions leading to loss in membrane potential thus favoring cytochrome C release into the cytosolic compartment. The latter promotes the activation of pro-apoptotic caspase 3 and associated cleavage of substrate proteins leading to the apoptotic demise of the β-cell. Inhibition of Nox by DPI appears to prevent such metabolic defects. Potential involvement of Taim1/Rac1 signaling cascade was verified by the use of NSC23766, a selective inhibitor of this pathway. It also appears that intracellularly-generated CER via the de novo pathway from palmitate mediates activation of Tiam1/Rac1 and Nox activation steps since fumonisin B1, a selective inhibitor of the ceramide biosynthesis from palmitate largely restored palmitate effects []. Furthermore, C2-CER, a cell permeable analogue of CER, mimicked palmitate effects []. It is likely that exposure of isolated β-cells to glucose also leads to intracellular accumulation of CER via activation of sphingomyelinases endogenous to the β-cell. In addition, glucose can directly activate Tiam1/Rac1 signaling pathway independent of its effects on intracellular CER levels. Our recently published evidence indicates that exposure of isolated β-cells to a mixture of cytokines [i.e., IL-1β, TNFα and IFNγ] also leads to increase in the expression of p47phox, Tiam1/Rac1 activation and metabolic dysfunction []. Together, these data appear to implicate critical regulatory roles of Tiam1/Rac1/Nox signaling steps in the metabolic dysfunction of the β-cell under the duress of various noxious stimuli.Abbreviations used in this figure are: SMase: sphingomyelinase; Tiam1: T-lymphoma invasion and metastasis1; DPI: diphenyleneiodonium chloride.
